Category: A subset of small dorsal root
Organism: Homo sapiens
Source: UniProt tissue, tissue

Members (3):
MRGPRX1, MRGPRX3, MRGPRX4